# pseurotin biosynthesis cytochrome P450 monooxygenase
KEGG ortholog K22740
Symbol: PSOD

Functional classification
- KEGG Orthology (KO) > Not Included in Pathway or Brite > Unclassified: metabolism > Secondary metabolism

References
- Tsunematsu Y et al. Elucidation of pseurotin biosynthetic pathway points to trans-acting C-methyltransferase: generation of chemical diversity. Angew Chem Int Ed Engl 53:8475-9 (2014) PMID:24939566
